# GABRR1
Organism: Homo sapiens

Complexes listed under this subunit:
GABRR1 x5 [PDB; PDB:8oqa, PDB:8rhg, PDB:8oq8, PDB:8rh9, PDB:9g5r, PDB:9g62, PDB:8op9, PDB:8rh7]